Organism: Homo sapiens
Source: CollecTRI2
Regulator class: DNA-binding transcription factor
Content: signed links from curated resources and from text mining of abstracts (ExTRI2); counts in brackets are statements of an increase or a decrease

Activated targets (2):
- HIF1A (hypoxia inducible factor 1 subunit alpha): ExTRI2 (6 up, 0 down); PMID 27144516
- MAP3K14 (mitogen-activated protein kinase kinase kinase 14): ExTRI2 (4 up, 0 down); PMID 20682767, 20804734

Repressed targets (7):
- PKM (pyruvate kinase M1/2): ExTRI2; PMID 32754263
- FCGR3B (Fc gamma receptor IIIb): SIGNOR (0 up, 3 down); PMID 11470777
- RIPK1 (receptor interacting serine/threonine kinase 1): ExTRI2; PMID 34942311
- MYC (MYC proto-oncogene, bHLH transcription factor): NTNU Curated; PMID 10383467
- FOXA1 (forkhead box A1): ExTRI2 (0 up, 2 down); PMID 31046116
- E2F2 (E2F transcription factor 2): ExTRI2; PMID 36375317
- FCGR2B (Fc gamma receptor IIb): ExTRI2, NTNU Curated (0 up, 3 down); PMID 11470777

Regulator: ZNF91 (zinc finger protein 91)
